Reaction: (9Z,12Z)-octadecadienoate + acyl carrier protein = Octadecynoyl ACP n C182ACP + H2O
Not balanced or not checked.
Compounds:
- (9Z,12Z)-octadecadienoate (MNXM1108069; chebi:30245), C18H31O2, charge -1, SMILES CCCCC/C=C\C/C=C\CCCCCCCC(=O)[O-]
- acyl carrier protein (named as in the source reaction)
- Octadecynoyl ACP n C182ACP (MNXM5248; biggM:ocdcyaACP)
- H2O (WATER; mnx:WATER), H2O, charge 0, SMILES [H]O[H]

The same reaction in each source database:
- BiGG: Acyl carrier protein + H+ + Octadecadienoate  n C182  C18H31O2 = H2O H2O + Octadecynoyl ACP  n C182ACP  C29H51N2O8PRS

Names: Fatty acyl ACP hydrolase

Source identifiers: BiGG FA182ACPH
MetaNetX MNXR99118
